Kif5b: innate immunity interactions
Curated in InnateDB. Organism: Mus musculus.

- Complex of 3 interactors (physical association). coimmunoprecipitation, brain, PMID 19491104
- Daxx interacts with Kif5b (physical association). coimmunoprecipitation, fibroblast, embryonic fibroblast cell line, PMID 18932217; affinity chromatography technology, PMID 18932217
- Eed interacts with Kif5b (physical association). coimmunoprecipitation, stem cell, embryo, PMID 24457600; affinity chromatography technology, PMID 24457600